Pathway: isopentenyl diphosphate biosynthesis via DXP pathway
Organism: Thermoanaerobacter pseudethanolicus (strain ATCC 33223 / 39E) (Clostridium thermohydrosulfuricum)

Class: Isoprenoid biosynthesis

Sub-pathway: isopentenyl diphosphate from 1-deoxy-D-xylulose 5-phosphate
Step 1 of 6: 1-deoxy-D-xylulose 5-phosphate reductoisomerase, gene dxr (Teth39_1218), UniProt B0K9Q9, EC 1.1.1.267
  1-deoxy-D-xylulose 5-phosphate + NADPH + H(+) => 2-C-methyl-D-erythritol 4-phosphate + NADP(+) [RHEA:13717]
  Cofactors: Mg(2+), Mn(2+)
  Evidence for the pathway: by sequence model
Step 3 of 6: 4-diphosphocytidyl-2-C-methyl-D-erythritol kinase, gene ispE (Teth39_0176), UniProt B0KBH0, EC 2.7.1.148
  4-CDP-2-C-methyl-D-erythritol + ATP = 4-CDP-2-C-methyl-D-erythritol 2-phosphate + ADP + H(+) [RHEA:18437]
  Evidence for the pathway: by sequence model
Step 6 of 6: 4-hydroxy-3-methylbut-2-enyl diphosphate reductase, gene ispH (Teth39_1169), UniProt B0K9L0, EC 1.17.7.4
  isopentenyl diphosphate + 2 oxidized [2Fe-2S]-[ferredoxin] + H2O = (2E)-4-hydroxy-3-methylbut-2-enyl diphosphate + 2 reduced [2Fe-2S]-[ferredoxin] + 2 H(+) [RHEA:24488]
  dimethylallyl diphosphate + 2 oxidized [2Fe-2S]-[ferredoxin] + H2O = (2E)-4-hydroxy-3-methylbut-2-enyl diphosphate + 2 reduced [2Fe-2S]-[ferredoxin] + 2 H(+) [RHEA:24825]
  Cofactors: [4Fe-4S] cluster
  Evidence for the pathway: by sequence model
